A High-Grain Diet With a Buffering Agent on Milk Protein Synthesis in Lactating Goats
Effects of a High-Grain Diet With a Buffering Agent on Milk Protein Synthesis in Lactating Goats. Meilin He, et al. Front Vet Sci. 2021;8:696703. PMC8291223, F8

Effects of high-grain diet with buffering agent on the milk protein synthesis. Feeding of high-grain diet with buffering agent promoted the jugular vein blood of amino acids concentration, and the mRNA expressions of amino acid transport SLC1A3, SLC1A5, SLC7A5, SLC7A6, and SLC38A2 in mammary tissues were up-regulated, it showed that more amino acids flowed into the mammary. Amino acids in mammary gland activated mTOR pathway. mTORC1 activates P70S6K via phosphorylation, which in turn activated several proteins that contributed to promote protein synthesis. In addition, activation of P70S6K inhibited eEF2K via phosphorylation, subsequently stimulated eEF2, which activated translocation elongation. When mTORC1 was phosphorylated, it inhibited 4EBP1 through phosphorylation, which inhibits eIF4E. eIF4E activates cap-dependent translocation increasing protein synthesis. The blue arrow represents promotion, and the red arrow represents inhibition.

Possible Homo sapiens genes, matched automatically to the figure's text: LAT2, EEF2K, RHEB, MTOR, EEF2, EIF4B, EIF4E, CSN2
